Text mining of the figure suggests these Homo sapiens genes: ENO1, ENO3, ENO2, PGAM1, CS, PGAM2, LDHA, LDHB, LDHC

Caption: Glycolysis pathway. In spite of the fragmentary nature of the composed meta-set, the Warburg effect is still reflected in the pathway map through increased abundance of lactate dehydrogenase (LDHB). Relative change and direction of change in transcript abundance of differentially expressed are marked with color flags. Red color designates higher and blue color designates lower transcript abundance compared to average between primary tumor (1) and metastatic samples (2). The legend for GeneGo pathway maps is given in Supplemental Figure 6 (Additional File ).
Paper: Systems biology approach to identification of biomarkers for metastatic progression in cancer. Andrey A Ptitsyn, et al. BMC Bioinformatics. 2008;9(Suppl 9):S8-S8. PMC2537559, F3
Pathway figure: Glycolysis pathway
